Target family: Methyltransferases
Class: enzyme

Members:
1. thymidylate synthetase: TYMS (thymidylate synthetase)
2. DNA methyltransferase 1: DNMT1 (DNA methyltransferase 1)
3. DNA (cytosine-5-)-methyltransferase 3α: DNMT3A (DNA methyltransferase 3 alpha)
4. methyltransferase 3, N6-adenosine-methyltransferase complex catalytic subunit: METTL3 (methyltransferase 3, N6-adenosine-methyltransferase complex catalytic subunit)
5. nicotinamide N-methyltransferase: NNMT (nicotinamide N-methyltransferase)